A compound

[Properties]
- Formula: C7H16NO2
- Exact mass: 146.1181
- Mol weight: 146.21

[Reactions]
- Acetyl-CoA + Choline <=> CoA + this compound (R01023, EC 2.3.1.6)
- this compound + H2O <=> Choline + Acetate (R01026, EC 3.1.1.7, 3.1.1.8)

[Pathways]
- Glycerophospholipid metabolism (map00564)
- cAMP signaling pathway (map04024)
- Neuroactive ligand-receptor interaction (map04080)
- Neuroactive ligand signaling (map04082)
- Synaptic vesicle cycle (map04721)
- Cholinergic synapse (map04725)
- Taste transduction (map04742)
- Regulation of actin cytoskeleton (map04810)
- Insulin secretion (map04911)
- Salivary secretion (map04970)
- Gastric acid secretion (map04971)
- Pancreatic secretion (map04972)
- Bile secretion (map04976)
- Folate transport and metabolism (map04981)
- Pathways of neurodegeneration - multiple diseases (map05022)
- Nicotine addiction (map05033)

[Networks]
- ERK signaling (cancer) (nt06210)
- PI3K signaling (cancer) (nt06214)
- JAK-STAT signaling (cancer) (nt06219)
- Cell cycle (cancer) (nt06230)
- Alzheimer disease (nt06460)
- Pathways of neurodegeneration (nt06466)
- Calcium signaling (nt06528)
- Neuroactive ligand signaling (nt06544)

[Classification]
- Compounds with biological roles > Hormones and transmitters > Neurotransmitters > this compound
- Anatomical Therapeutic Chemical (ATC) classification > S SENSORY ORGANS > S01 OPHTHALMOLOGICALS > S01E ANTIGLAUCOMA PREPARATIONS AND MIOTICS > S01EB Parasympathomimetics > S01EB09 this compound
- Drug groups > Cardiovascular agent > DG01532  Nicotinic cholinergic receptor agonist > DG01133  this compound
- Drug groups > Neuropsychiatric agent > DG01490  Muscarinic cholinergic receptor agonist > DG01133  this compound
- Drug groups > Ophthalmic agent > DG03201  Intraocular pressure lowering agent > DG01133  this compound
- Drug groups > Metabolizing enzyme substrate > DG02974  ACHE substrate > DG01133  this compound

Name of this compound: Acetylcholine
KEGG compound C01996
Also called: O-Acetylcholine

[Comment]
- ATC code: S01EB09
- Drug group: DG01133

[Cross-references]
- CAS: 51-84-3
- PubChem: 5093
- ChEBI: 15355
- PDB-CCD: ACH[PDBj]
- J-GLOBAL: J4.127K
